MNXR161086: Phospholipid: diacylglycerol acyltransferase (20:5(5Z,8Z,11Z,14Z,17Z)/20:5(5Z,8Z,11Z,14Z,17Z)/20:4(5Z,8Z,11Z,14Z))

Reaction: 1,2-Diacyl-sn-glycerol(20:5(5Z,8Z,11Z,14Z,17Z)/20:5(5Z,8Z,11Z,14Z,17Z)) (MNXM1091561) + Phosphatidylcholine(16:1(9Z)/20:4(5Z,8Z,11Z,14Z)) (MNXM1093743) = 1-16:1(9Z)-2-lysophosphatidylcholine (MNXM1091650) + Triacylglycerol (20:5(5Z,8Z,11Z,14Z,17Z)/20:5(5Z,8Z,11Z,14Z,17Z)/20:4(5Z,8Z,11Z,14Z)) (MNXM1094231)
Not balanced or not checked.
Compounds:
- 1,2-Diacyl-sn-glycerol(20:5(5Z,8Z,11Z,14Z,17Z)/20:5(5Z,8Z,11Z,14Z,17Z)) (MNXM1091561; biggM:12dgr205n3)
- Phosphatidylcholine(16:1(9Z)/20:4(5Z,8Z,11Z,14Z)) (MNXM1093743; biggM:pc1619Z204n6)
- 1-16:1(9Z)-2-lysophosphatidylcholine (MNXM1091650; biggM:1agpc161)
- Triacylglycerol (20:5(5Z,8Z,11Z,14Z,17Z)/20:5(5Z,8Z,11Z,14Z,17Z)/20:4(5Z,8Z,11Z,14Z)) (MNXM1094231; biggM:tag205n3205n3204n6)

The same reaction in each source database:
- BiGG PLDAGAT_EPA_EPA_ARA_PC_3_c (Phospholipid: diacylglycerol acyltransferase (20:5(5Z,8Z,11Z,14Z,17Z)/20:5(5Z,8Z,11Z,14Z,17Z)/20:4(5Z,8Z,11Z,14Z))): 1-16:1(9Z)-2-lysophosphatidylcholine + Triacylglycerol (20:5(5Z,8Z,11Z,14Z,17Z)/20:5(5Z,8Z,11Z,14Z,17Z)/20:4(5Z,8Z,11Z,14Z)) = 1,2-Diacyl-sn-glycerol(20:5(5Z,8Z,11Z,14Z,17Z)/20:5(5Z,8Z,11Z,14Z,17Z)) + Phosphatidylcholine(16:1(9Z)/20:4(5Z,8Z,11Z,14Z))
